DTX3 (deltex E3 ubiquitin ligase 3)
Homo sapiens, UbiBrowser, known E3 ligase substrates

E3 family: RING

Substrates (3):
- DTX3 (deltex E3 ubiquitin ligase 3): PMID 12670957
- NOTCH2 (notch receptor 2): Ubiquitination of NOTCH2 by DTX3 suppresses the proliferation and migration of human esophageal carcinoma; PMID 31854042
- XRCC5 (X-ray repair cross complementing 5): Moreover, DTX3 was proved to be co-localized with XRCC5 in nucleus and promote ubiquitination of XRCC5; PMID 33403043
